EC 4.1.2.40: tagatose-bisphosphate aldolase (BRENDA)
Reaction: D-tagatose 1,6-bisphosphate = glycerone phosphate + D-glyceraldehyde 3-phosphate
Class: Lyases > Carbon-carbon lyases > Aldehyde-lyases
Synonyms: aldolase, tagatose 1,6-diphosphate, D-Tagatose 1,6-diphosphate aldolase, Tagatose 1,6-bisphosphate aldolase, Tagatose bisphosphate aldolase, Tagatose-1,6-diphosphate aldolase, D-Tagatose-1,6-bisphosphate aldolase (class II), D-Tagatose-1,6-bisphosphate aldolase (class I), TDP aldolase, D-tagatose-1,6-bisphosphate aldolase, Tagatose-bisphosphate aldolase, tagatose-1,6-bisphosphate aldolase, TBP aldolase, TBA, LacD.1, GatY, tagatose-1,6-biphosphate aldolase 2, LacD
BRENDA pathways: degradation of sugar alcohols; glycolysis; metabolism of disaccharids; photosynthesis
KEGG pathways: Biosynthesis of secondary metabolites; Carbon fixation in photosynthetic organisms; Fructose and mannose metabolism; Galactose metabolism; Glycolysis / Gluconeogenesis; Methane metabolism; Microbial metabolism in diverse environments; Pentose phosphate pathway
MetaCyc pathways: 1,3-propanediol biosynthesis (engineered); Calvin-Benson-Bassham cycle; D-galactosamine and N-acetyl-D-galactosamine degradation; D-tagatose degradation; N-acetyl-D-galactosamine degradation; formaldehyde assimilation II (assimilatory RuMP Cycle); formaldehyde assimilation III (dihydroxyacetone cycle); galactitol degradation; gluconeogenesis I; gluconeogenesis II (Methanobacterium thermoautotrophicum); gluconeogenesis III; glycolysis I (from glucose 6-phosphate); glycolysis II (from fructose 6-phosphate); glycolysis III (from glucose); glycolysis IV; glycolysis V (Pyrococcus); lactose and galactose degradation I; sucrose biosynthesis I (from photosynthesis)

Anderson, R.L.; Markwell, J.P. D-Tagatose-1,6-bisphosphate aldolase (class II) from Klebsiella pneumoniae (1982), Methods Enzymol., 90, 232-234.
Organisms: Klebsiella pneumoniae
Natural substrates and products: D-Tagatose-1,6-bisphosphate -> ? (enzyme functions in catabolism of galactitol, inducible enzyme)
Substrates and products: D-Psicose 1,6-diphosphate -> Glycerone phosphate + D-glyceraldehyde 3-phosphate (no activity); D-Sorbose 1,6-diphosphate -> Glycerone phosphate + D-glyceraldehyde 3-phosphate (no activity); D-Tagatose-1,6-bisphosphate -> Glycerone phosphate + D-glyceraldehyde 3-phosphate (r); D-Tagatose-1,6-bisphosphate -> Glycerone phosphate + D-glyceraldehyde 3-phosphate (in the reverse reaction only the diphosphates of tagatose and fructose are detected); no activity with D-fructose 1-phosphate or L-sorbose 1-phosphate
Metals and ions: CdSO4 (activates); CoCl2 (activates); KCl (activates); MnCl2 (activates); NaCl (activates); NH4Cl (activates)
Inhibitors (-): EDTA; NaBH4 (no inhibition)
KM: 0.4 mM for D-tagatose 1,6-diphosphate
Specific activity: 3.07 µmol/min/mg
Molecular weight: 157000 Da (gel filtration)
pH optimum: 8-8.2
Storage: -20°C, 20 mM sodium phosphate buffer, pH 7.5, 10% v/v glycerol, stable for 3 months

Anderson, R.L.; Bissett, D.L. D-Tagatose-1,6-bisphosphate aldolase (class I) from Staphylococcus aureus (1982), Methods Enzymol., 90, 228-232.
Organisms: Staphylococcus aureus
Substrates and products: D-Fructose 1,6-diphosphate -> Glycerone phosphate + D-glyceraldehyde 3-phosphate; D-Psicose 1,6-diphosphate -> Glycerone phosphate + D-glyceraldehyde 3-phosphate; D-Sorbose 1,6-diphosphate -> Glycerone phosphate + D-glyceraldehyde 3-phosphate; D-Tagatose-1,6-bisphosphate -> Glycerone phosphate + D-glyceraldehyde 3-phosphate (in the reverse reaction the 1,6-diphosphates of all four D-2-oxohexoses are formed); no activity with D-fructose 1-phosphate or L-sorbose 1-phosphate
Metals and ions: no divalent metal ion required
Inhibitors (-): EDTA (no inhibition); NaBH4
KM: 1.5 mM for D-tagatose 1,6-diphosphate; 2.5 mM for D-fructose 1,6-diphosphate
Specific activity: 19.5 µmol/min/mg
Subunits: monomer (1 * 37000)
Molecular weight: 37000 Da
pH optimum: 7-7.8
Storage: -20°C, stable for several months

Van Rooijen, R.J.; van Schalkwijk, S.; de Vos, W.M. Molecular cloning, characterization, and nucleotide sequence of the tagatose 6-phosphate pathway gene cluster of the lactose operon of Lactose operon of Lactococcus lactis (1991), J. Biol. Chem., 266, 7176-7181.
Organisms: Lactococcus lactis
Protein: subsp. lactis MG1820
Substrates and products: D-Tagatose-1,6-bisphosphate -> Glycerone phosphate + D-glyceraldehyde 3-phosphate
Subunits: x * 36476, calculation from nucleotide sequence
Molecular weight: 36476 Da (x * 36476, calculation from nucleotide sequence)

Crow, V.L.; Thomas, T.D. D-Tagatose 1,6-diphosphate aldolase from lactic Streptococci: purification, properties, and use in measuring intracellular tagatose 1,6-diphosphate (1982), J. Bacteriol., 151, 600-608.
Organisms: Lactococcus cremoris, Lactococcus cremoris E8, Lactococcus lactis, Lactococcus lactis C10
Natural substrates and products: D-Tagatose-1,6-bisphosphate -> ? (induced by growth on either lactose or galactose) [Lactococcus lactis, Lactococcus cremoris, Lactococcus lactis C10, Lactococcus cremoris E8]
Substrates and products: D-Fructose 1,6-diphosphate -> Glycerone phosphate + D-glyceraldehyde 3-phosphate [Lactococcus lactis, Lactococcus cremoris, Lactococcus lactis C10, Lactococcus cremoris E8]; D-Tagatose-1,6-bisphosphate -> Glycerone phosphate + D-glyceraldehyde 3-phosphate [Lactococcus lactis, Lactococcus cremoris, Lactococcus lactis C10, Lactococcus cremoris E8]
Inhibitors (-): EDTA (slight) [Lactococcus cremoris]; NaBH4 (substrate-dependent inactivation) [Lactococcus cremoris]
KM: 0.1 mM for tagatose 1,6-diphosphate [Lactococcus cremoris]; 0.25 mM for fructose 1,6-diphosphate [Lactococcus cremoris]
Specific activity: 32.2 µmol/min/mg [Lactococcus cremoris]
pH optimum: 7-7.3 (with tagatose 1,6-diphosphate or fructose 1,6-diphosphate as substrate) [Lactococcus cremoris]
pH range: 6.6-7.6 (85% of maximal activity at pH 6.6 and at pH 7.6, with tagatose 1,6-diphosphate or fructose 1,6-diphosphate as substrate) [Lactococcus cremoris]
Application: analysis (use in measuring intracellular tagatose 1,6-diphosphate) [Lactococcus cremoris]

Brinkkotter, A.; Shakeri-Garakani, A.; Lengeler, J.W. Two class II D-tagatose-bisphosphate aldolases from enteric bacteria (2002), Arch. Microbiol., 177, 410-419.
Organisms: Escherichia coli, Klebsiella pneumoniae, Salmonella enterica, Klebsiella oxytoca
Protein: two enzymes [Escherichia coli, Klebsiella pneumoniae, Salmonella enterica]; gatY (Q8VS16) (two enzymes) [Klebsiella oxytoca]
Natural substrates and products: involved in catabolism of galactitol and of N-acetyl-galactosamine and D-galactosamine [Escherichia coli, Klebsiella pneumoniae, Salmonella enterica, Klebsiella oxytoca]
Substrates and products: D-Tagatose-1,6-bisphosphate -> Glycerone phosphate + D-glyceraldehyde 3-phosphate [Escherichia coli, Klebsiella pneumoniae, Salmonella enterica, Klebsiella oxytoca]

Zgiby, S.M.; Thomson, G.J.; Qamar, S.; Berry, A. Exploring substrate binding and discrimination in fructose1, 6-bisphosphate and tagatose 1,6-bisphosphate aldolases (2000), Eur. J. Biochem., 267, 1858-1868.
Organisms: Escherichia coli
Reaction and mechanism: D-tagatose 1,6-bisphosphate = glycerone phosphate + D-glyceraldehyde 3-phosphate (kinetics)
Substrates and products: D-Tagatose-1,6-bisphosphate -> Glycerone phosphate + D-glyceraldehyde 3-phosphate

Hall, D.R.; Bond, C.S.; Leonard, G.A.; Watt, C.I.; Berry, A.; Hunter, W.N. Structure of tagatose-1,6-bisphosphate aldolase. Insight into chiral discrimination, mechanism, and specificity of class II aldolases (2002), J. Biol. Chem., 277, 22018-22024.
Organisms: Escherichia coli
Reaction and mechanism: D-tagatose 1,6-bisphosphate = glycerone phosphate + D-glyceraldehyde 3-phosphate (mechanism)
Metals and ions: Zn2+
Subunits: tetramer (crystallographic data)
Crystal structure: in complex with phosphoglycolohydroxamate

Liotard, B.; Sygusch, J. Purification, crystallization and preliminary X-ray analysis of native and selenomethionine class I tagatose-1,6-bisphosphate aldolase from Streptococcus pyogenes (2004), Acta Crystallogr. Sect. D, D60, 528-530.
Organisms: Streptococcus pyogenes
Protein: recombinant
Stability: native protein crystals can be stored for several months without degradation, crystals of the selenomethionine enzyme are degraded within a few weeks
Crystal structure: recombinant, orthorhombic crystals suitable for structural analysis are obtained by the hanging-drop vapour-diffusion method for the native enzyme and the selenomethionine derivative. The crystals belong to space group P2(1)2(1)2(1), with unit-cell parameters a = 63.7, b = 108.1, c = 238.7 A for the native form and a = 64.1, b = 108.3, c = 239.8 A for the selenomethionine derivative. The asymmetric unit contains four protomers
Purification: recombinant
Names used: tagatose-1,6-bisphosphate aldolase

Lee, J.H.; Bae, J.; Kim, D.; Choi, Y.; Im, Y.J.; Koh, S.; Kim, J.S.; Kim, M.K.; Kang, G.B.; Hong, S.I.; Lee, D.S.; Eom, S.H. Stereoselectivity of fructose-1,6-bisphosphate aldolase in Thermus caldophilus (2006), Biochem. Biophys. Res. Commun., 347, 616-625.
Organisms: Escherichia coli
Protein: kbaY (P0AB74)
Substrates and products: D-Tagatose-1,6-bisphosphate -> Glycerone phosphate + D-glyceraldehyde 3-phosphate
Names used: tagatose-1,6-bisphosphate aldolase; TBA; TBP aldolase

Loughman, J.A.; Caparon, M.G. A novel adaptation of aldolase regulates virulence in Streptococcus pyogenes (2006), EMBO J., 25, 5414-5422.
Organisms: Streptococcus pyogenes
Substrates and products: D-Tagatose-1,6-bisphosphate -> Glycerone phosphate + D-glyceraldehyde 3-phosphate
Variants: K124A (strongly reduced aldolase activity); K204A (mutation results in more than 98% decrease in aldolase activity)
Cloning: expressed in Escherichia coli BL21(DE3) cells
Purification: nickel affinity resin column chromatography
Names used: LacD.1; tagatose-1,6-bisphosphate aldolase

Rinas, U.; Hoffmann, F.; Betiku, E.; Estape, D.; Marten, S. Inclusion body anatomy and functioning of chaperone-mediated in vivo inclusion body disassembly during high-level recombinant protein production in Escherichia coli (2007), J. Biotechnol., 127, 244-257.
Organisms: Escherichia coli
Substrates and products: D-Tagatose-1,6-bisphosphate -> Glycerone phosphate + D-glyceraldehyde 3-phosphate
Names used: D-tagatose-1,6-bisphosphate aldolase; GatY

Lowkam, C.; Liotard, B.; Sygusch, J. Structure of a class I tagatose-1,6-biphosphate aldolase: Study into an apparent loss of stereospecificity (2010), J. Biol. Chem., 5, 21143-21152.
Organisms: Streptococcus pyogenes
Subunits: dimer (gel filtration)
Molecular weight: 70000 Da (gel filtration)
Crystal structure: native enzyme and native enzyme in complex with dihydroxyacetone-P, by the hanging drop method. Native free TBP aldolase crystallized in the P212121 space group with four protomers in the asymmetric unit and diffracted to 1.87 A resolution. Folding of the polypeptide chain of TBP aldolase corresponds to a (alpha/beta)8 or TIM barrel fold. The liganded crystal structure is isomorphous with the crystal structure of the native aldolase and diffracted to 1.92 A resolution
Cloning: plasmid pKK-223-3 with T7 IPTG-inducible promoter and coding for the lacD2 gene product tagatose-1-6-biphosphate aldolase 2 transformed and overexpressed using the Escherichia coli JM109 strain
Purification: by anion-exchange chromatography and gel filtration, to homogeneity
Names used: tagatose-1,6-biphosphate aldolase 2; TBP aldolase

Lee, S.J.; Kim, H.S.; Kim, d.o..J.; Yoon, H.J.; Kim, K.H.; Yoon, J.Y.; Suh, S.W. Crystal structures of LacD from Staphylococcus aureus and LacD.1 from Streptococcus pyogenes: insights into substrate specificity and virulence gene regulation (2011), FEBS Lett., 585, 307-312.
Organisms: Staphylococcus aureus
Protein: lacD (Q5HE13)
Substrates and products: D-tagatose 1,6-bisphosphate -> glycerone phosphate + D-glyceraldehyde 3-phosphate
Variants: L165E (the mutant shows enhanced substrate specificity toward fructose-1,6-bisphosphate); L165E/L275S (the mutant shows enhanced substrate specificity toward fructose-1,6-bisphosphate); L275S (the mutant shows enhanced substrate specificity toward fructose-1,6-bisphosphate)
Subunits: dimer (x-ray crystallography)
Crystal structure: sitting drop vapor diffusion method; sitting drop vapor diffusion method, using
Cloning: expressed in Escherichia coli Rosetta2(DE3) cells
Purification: nickel affinity column chromatography, HiTrap-Q column chromatography, and Superdex 200 gel filtration
Names used: LacD (a class I tagatose-1,6-bisphosphate aldolase); tagatose-1,6-bisphosphate aldolase; TBP aldolase

Cusumano, Z.; Caparon, M. Adaptive evolution of the Streptococcus pyogenes regulatory aldolase LacD.1 (2013), J. Bacteriol., 195, 1294-1304.
Organisms: Streptococcus pyogenes, Streptococcus pyogenes HSC5
Substrates and products: D-Fructose 1,6-diphosphate -> Glycerone phosphate + D-glyceraldehyde 3-phosphate [Streptococcus pyogenes, Streptococcus pyogenes HSC5]; D-tagatose 1,6-diphosphate -> glycerone phosphate + D-glyceraldehyde 3-phosphate [Streptococcus pyogenes, Streptococcus pyogenes HSC5]
KM: 0.183 mM for D-tagatose 1,6-diphosphate (mutant isoform LacD.1, C-terminal half replaced with 162 amino acid residues from the C-terminus of LacD.2, pH 7.5, temperature not specified in the publication) [Streptococcus pyogenes]; 0.199 mM for D-tagatose 1,6-diphosphate (isoform LacD.1, pH 7.5, temperature not specified in the publication) [Streptococcus pyogenes]; 0.293 mM for D-fructose 1,6-diphosphate (mutant isoform LacD.1, C-terminal half replaced with 162 amino acid residues from the C-terminus of LacD.2, pH 7.5, temperature not specified in the publication) [Streptococcus pyogenes]; 0.498 mM for D-fructose 1,6-diphosphate (isoform LacD.1, pH 7.5, temperature not specified in the publication) [Streptococcus pyogenes]; 0.92 mM for D-tagatose 1,6-diphosphate (isoform LacD.2, pH 7.5, temperature not specified in the publication) [Streptococcus pyogenes]; 1.993 mM for D-fructose 1,6-diphosphate (isoform LacD.2, pH 7.5, temperature not specified in the publication) [Streptococcus pyogenes]
kcat: 4.41 s-1 for D-fructose 1,6-diphosphate (isoform LacD.2, pH 7.5, temperature not specified in the publication) [Streptococcus pyogenes]; 6.35 s-1 for D-fructose 1,6-diphosphate (isoform LacD.1, pH 7.5, temperature not specified in the publication) [Streptococcus pyogenes]; 12.6 s-1 for D-fructose 1,6-diphosphate (mutant isoform LacD.1, C-terminal half replaced with 162 amino acid residues from the C-terminus of LacD.2, pH 7.5, temperature not specified in the publication) [Streptococcus pyogenes]; 14.6 s-1 for D-tagatose 1,6-diphosphate (isoform LacD.2, pH 7.5, temperature not specified in the publication) [Streptococcus pyogenes]; 18.3 s-1 for D-tagatose 1,6-diphosphate (mutant isoform LacD.1, C-terminal half replaced with 162 amino acid residues from the C-terminus of LacD.2, pH 7.5, temperature not specified in the publication) [Streptococcus pyogenes]; 24.3 s-1 for D-tagatose 1,6-diphosphate (isoform LacD.1, pH 7.5, temperature not specified in the publication) [Streptococcus pyogenes]
kcat/KM: 2.1 mM-1 s-1 for D-fructose 1,6-diphosphate (isoform LacD.2, pH 7.5, temperature not specified in the publication) [Streptococcus pyogenes]; 12.8 mM-1 s-1 for D-fructose 1,6-diphosphate (isoform LacD.1, pH 7.5, temperature not specified in the publication) [Streptococcus pyogenes]; 16 mM-1 s-1 for D-tagatose 1,6-diphosphate (isoform LacD.2, pH 7.5, temperature not specified in the publication) [Streptococcus pyogenes]; 42.9 mM-1 s-1 for D-fructose 1,6-diphosphate (mutant isoform LacD.1, C-terminal half replaced with 162 amino acid residues from the C-terminus of LacD.2, pH 7.5, temperature not specified in the publication) [Streptococcus pyogenes]; 100 mM-1 s-1 for D-tagatose 1,6-diphosphate (mutant isoform LacD.1, C-terminal half replaced with 162 amino acid residues from the C-terminus of LacD.2, pH 7.5, temperature not specified in the publication) [Streptococcus pyogenes]; 122 mM-1 s-1 for D-tagatose 1,6-diphosphate (isoform LacD.1, pH 7.5, temperature not specified in the publication) [Streptococcus pyogenes]
Variants: construction of chimeras of isoforms LacD.1 and LacD.2. The C-terminus of LacD.1 contributes to its differential enzymatic activity, as replacing of its C-terminal half with 162 amino acid residues from the C-terminus of LacD.2 leads to an enzyme very similarly to LacD.2 in the cleavage of tagatose bisphosphate but over 3 times more efficient than LacD.2 at cleaving fructose bisphosphate. In addition, loop 1 and turn 2 influence the differential enzymatic activity of LacD.1 [Streptococcus pyogenes]
Subunits: dimer (2 * 37500, calculated, isoform LacD.1) [Streptococcus pyogenes]; dimer (2 * 38000, calculated, isoform LacD.2) [Streptococcus pyogenes]
Molecular weight: 37500 Da (2 * 37500, calculated, isoform LacD.1) [Streptococcus pyogenes]; 38000 Da (2 * 38000, calculated, isoform LacD.2) [Streptococcus pyogenes]; 67000 Da (gel filtration, isoform LacD.1) [Streptococcus pyogenes]; 71000 Da (gel filtration, isoform LacD.2) [Streptococcus pyogenes]
pH optimum: 6.8 (isoforms LacD.1 and LacD2) [Streptococcus pyogenes]
Names used: LacD.1 [Streptococcus pyogenes]